EC 5.1.3.5: UDP-arabinose 4-epimerase

Reaction catalysed:
- UDP-beta-L-arabinopyranose = UDP-alpha-D-xylose
Class: Isomerases (EC 5.-.-.-) > Racemases and epimerases (EC 5.1.-.-) > Acting on carbohydrates and derivatives (EC 5.1.3.-)
Rhea reactions: UDP-beta-L-arabinopyranose = UDP-alpha-D-xylose (RHEA:11320)
Cofactors recorded on its proteins: NAD(+) (10)
Pathways recorded on its proteins:
- Nucleotide-sugar biosynthesis; UDP-L-arabinose biosynthesis; UDP-L-arabinose from UDP-alpha-D-xylose (10)
- Cell wall biogenesis; cell wall polysaccharide biosynthesis (10)
- Carbohydrate metabolism; galactose metabolism (3)

Swiss-Prot proteins (10 in 3 organisms):
- Arabidopsis thaliana (Mouse-ear cress): MUR4 (Q9SA77), At2g34850 (O64749), At4g20460 (Q9SUN3), At5g44480 (Q9FI17), UGE1 (Q42605), UGE3 (Q8LDN8)
- Oryza sativa subsp. japonica (Rice): UEL-1 (Q8H930), UEL-2 (Q8H0B6), UEL-3 (Q8H0B2)
- Pisum sativum (Garden pea) (Lathyrus oleraceus): UGE1 (B0M3E8)
